A drug

Properties
  Formula: C28H22F3N7O. C12H26O4S
  Exact mass: 795.3390
  Mol weight: 795.91

Efficacy
  Antineoplastic, Tyrosine kinase inhibitor

Targets
  BCR-ABL [HSA_VAR:25v1]
  PDGFR
  KIT (CD117)

Pathways of the targets
  MAPK signaling pathway (hsa04010)
  Ras signaling pathway (hsa04014)
  Pathways in cancer (hsa05200)

Metabolism
  Enzyme: CYP3A4; CYP2C8
  Transporter: ABCB1

Class
  Antineoplastic
  DG01918  Tyrosine kinase inhibitor
  DG03161  BCR-ABL inhibitor
  Metabolizing enzyme substrate
  DG02918  CYP2C8 substrate
  DG01633  CYP3A/CYP3A4 substrate
  DG02913  CYP3A4 substrate
  Transporter substrate
  DG01665  ABCB1 substrate

Name of this drug: Nilotinib laurylsulfate (USAN)
KEGG drug D12854

Classification
  Anatomical Therapeutic Chemical (ATC) classification > L ANTINEOPLASTIC AND IMMUNOMODULATING AGENTS > L01 ANTINEOPLASTIC AGENTS > L01E PROTEIN KINASE INHIBITORS > L01EA BCR-ABL tyrosine kinase inhibitors > L01EA03 Nilotinib
  Drug groups > Antineoplastic > DG01918  Tyrosine kinase inhibitor > DG03161  BCR-ABL inhibitor > DG00716  Nilotinib
  Drug groups > Metabolizing enzyme substrate > DG02918  CYP2C8 substrate > DG00716  Nilotinib
  Drug groups > Metabolizing enzyme substrate > DG01633  CYP3A/CYP3A4 substrate > DG02913  CYP3A4 substrate > DG00716  Nilotinib
  Drug groups > Transporter substrate > DG01665  ABCB1 substrate > DG00716  Nilotinib
  Target-based classification of drugs > Protein kinases > Receptor tyrosine kinases (RTK) > PDGFR family > PDGFR
  Target-based classification of drugs > Protein kinases > Receptor tyrosine kinases (RTK) > PDGFR family > KIT (CD117)
  Target-based classification of drugs > Protein kinases > Non-receptor tyrosine kinases > ABL family > BCR-ABL [HSA_VAR:25v1]
  Drug metabolizing enzymes and transporters [br08309.html] > Drug metabolizing enzymes
  Drug metabolizing enzymes and transporters [br08309.html] > Drug transporters

Comment
  Treatment of myeloid leukemia
  ATC code: L01EA03
  Chemical structure group: DG00716
  Product (DG00716): D08953<US> D06413<JP/US> D12444<JP/US> D13008<US>

Cross-references
  CAS: 2634723-49-0
  PubChem: 497621267
